Caption: Metabolic pathway of fumonisin B1 (FB1): (A) Aminopentol (HFB1) and (B) partially hydrolyzed FB1 (pHFB1) by hydrolysis; (C) N-acyl-HFB1 and (D) N-acyl-FB1 by N-acylation [,,].
Paper: Mycotoxins: Biotransformation and Bioavailability Assessment Using Caco-2 Cell Monolayer. Van Nguyen Tran, et al. Toxins (Basel). 2020 Oct;12(10):628. PMC7601793, F6
Pathway figure: Metabolic pathway of fumonisin B1 (FB1): (A) Aminopentol (HFB1) and (B) partially hydrolyzed FB1 (pHFB1) by hydrolysis; (C) N-acyl-HFB1 and (D) N-acyl-FB1 by N-acylation [,,]
